MNXR137502: Elongation-3-for-alpha-meroacid

Reaction: cis-21-cis-37--C38oyl-ACP + 6 NADH + 6 Malonyl-acyl-carrierprotein- + 6 NADPH = 6 CO2 + 6 NADP(+) + 6 ACP + cis-21-cis-37--C52oyl-ACP + 6 NAD(+) + 6 H2O
Not balanced or not checked.

The same reaction in each source database:
- ModelSEED rxn13459 (Elongation-3-for-alpha-meroacid; EL3AMER): 6 NADH + 6 NADPH + 12 H+ + 6 Malonyl-acyl-carrierprotein- + cis-21-cis-37--C38oyl-ACP = 6 H2O + 6 NAD + 6 NADP + 6 CO2 + 6 ACP + cis-21-cis-37--C52oyl-ACP
